axial budding pattern protein 2
KEGG ortholog K18637
Symbol: AXL2

## Functional classification
  KEGG Orthology (KO) > Brite Hierarchies > Protein families: signaling and cellular processes > Cytoskeleton proteins
  Cytoskeleton proteins > Eukaryotic cytoskeleton proteins > Septins > Septin associated proteins

## Genes in model organisms
  Saccharomyces cerevisiae (budding yeast): AXL2

## References
  Roemer T et al. Selection of axial growth sites in yeast requires Axl2p, a novel plasma membrane glycoprotein. Genes Dev 10:777-93 (1996) PMID:8846915
